Arap3 (MGI:MGI:2147274)
Organism: Mus musculus
Type: Gene Ontology causal activity model

Annotated activities:
- Arap3 has GTPase activator activity [PMID 15546919]
- Arap3 acts causally upstream of or within regulation of cell shape [PMID 15546919]
- Arap3 acts causally upstream of or within negative regulation of Rho protein signal transduction [PMID 15546919]
- Arap3 acts causally upstream of or within negative regulation of Rac protein signal transduction [PMID 15546919]
- Arap3 acts causally upstream of or within negative regulation of cell migration [PMID 15546919]
- Arap3 has not GTPase activator activity [PMID 15546919]
Other statements:
- Arap3 (located in cytoplasm) [PMID 15546919]
- Arap3 (located in lamellipodium) [PMID 15546919]
- Arap3 (located in ruffle) [PMID 15546919]